iCBG21FR (BioModels MODEL2102050001): G cgb00970
Organism: Corynebacterium glutamicum ATCC 13032
1 reaction and 1 gene.

reaction | equation | compartment | EC | gene rule | PMID
AP4AS: Ap4A synthetase | 2 ATP + H+ → P1,P4-Bis(5'-adenosyl) tetraphosphate + Diphosphate | cytosol | 2.7.7.- | lcl_NC_006958_1_prot_WP_011015310_1_2562 | -